SMYD1: pathway-derived functional interactions
Reactome functional interaction network. Organism: Homo sapiens.

- SMYD1 is functionally linked, without direction, to [same reaction] GATA4, GATA6, ISL1, LDB1.